Thiamine diphosphate biosynthesis in Lawsonia intracellularis (strain PHE/MN1-00)

Class: Cofactor biosynthesis

Sub-pathway: thiamine phosphate from 4-amino-2-methyl-5-diphosphomethylpyrimidine and 4-methyl-5-(2-phosphoethyl)-thiazole
Step 1 of 1: Thiamine-phosphate synthase, gene thiE (LI0324), UniProt Q1MRJ6, EC 2.5.1.3
  2-[(2R,5Z)-2-carboxy-4-methylthiazol-5(2H)-ylidene]ethyl phosphate + 4-amino-2-methyl-5-(diphosphooxymethyl)pyrimidine + 2 H(+) = thiamine phosphate + CO2 + diphosphate [RHEA:47844]
  2-(2-carboxy-4-methylthiazol-5-yl)ethyl phosphate + 4-amino-2-methyl-5-(diphosphooxymethyl)pyrimidine + 2 H(+) = thiamine phosphate + CO2 + diphosphate [RHEA:47848]
  4-methyl-5-(2-phosphooxyethyl)-thiazole + 4-amino-2-methyl-5-(diphosphooxymethyl)pyrimidine + H(+) = thiamine phosphate + diphosphate [RHEA:22328]
  Cofactors: Mg(2+)
  Evidence for the pathway: by sequence model
